D-amino-acid oxidase
KEGG ortholog K00273
Symbol: DAO, aao
EC: 1.4.3.3

Reactions catalysed:
  Glycine + H2O + Oxygen <=> Glyoxylate + Ammonia + Hydrogen peroxide (R00366)
  D-Ornithine + H2O + Oxygen <=> 5-Amino-2-oxopentanoic acid + Ammonia + Hydrogen peroxide (R02457)
  D-Proline + Oxygen <=> 1-Pyrroline-2-carboxylate + Hydrogen peroxide (R02894)
  D-Arginine + H2O + Oxygen <=> 5-Guanidino-2-oxopentanoate + Ammonia + Hydrogen peroxide (R02923)
  cis-4-Hydroxy-D-proline + Oxygen <=> 1-Pyrroline-4-hydroxy-2-carboxylate + Hydrogen peroxide (R04221)
  Cephalosporin C + H2O + Oxygen <=> (7R)-7-(5-Carboxy-5-oxopentanoyl)aminocephalosporinate + Ammonia + Hydrogen peroxide (R07400)

Pathways:
  Glycine, serine and threonine metabolism (map00260)
  Penicillin and cephalosporin biosynthesis (map00311)
  Arginine and proline metabolism (map00330)
  D-Amino acid metabolism (map00470)
  Metabolic pathways (map01100)
  Biosynthesis of secondary metabolites (map01110)
  Peroxisome (map04146)

Functional classification:
  Enzymes > 1. Oxidoreductases > 1.4  Acting on the CH-NH2 group of donors > 1.4.3  With oxygen as acceptor > 1.4.3.3  D-amino-acid oxidase

Genes in model organisms:
  Homo sapiens (human): DAO
  Mus musculus (house mouse): Dao
  Drosophila melanogaster (fruit fly): Daao2
  Caenorhabditis elegans (nematode): daao-1
  Rattus norvegicus (rat): Dao
  Danio rerio (zebrafish): dao.3, dao.2, dao.1
  Schizosaccharomyces pombe (fission yeast): dao1
  Mycobacterium tuberculosis H37Rv: aao

Cross-references:
  GO: 0003884

References:
  Momoi K et al. Molecular cloning and sequence analysis of cDNA encoding human kidney D-amino acid oxidase. FEBS Lett 238:180-4 (1988) PMID:2901986
  Kawazoe T et al. Structural basis of D-DOPA oxidation by D-amino acid oxidase: alternative pathway for dopamine biosynthesis. Biochem Biophys Res Commun 355:385-91 (2007) doi:10.1016/j.bbrc.2007.01.181
